Possible Homo sapiens genes, matched automatically to the figure's text: GLS, SLC1A5, SLC7A11

Caption: Schematic pathway for low-dose PTX inhibition of cell growth in colorectal carcinoma cells. In this model, down-regulation of glycolysis-and glutaminolysis-related genes by low-dose PTX through an unknown pathway halted cell growth. The blockage of cell growth might involve the p53 signaling pathways.
Paper: Low-Dose Paclitaxel Inhibits Tumor Cell Growth by Regulating Glutaminolysis in Colorectal Carcinoma Cells. Chaoxiang Lv, et al. Front Pharmacol. 2017;8:244. PMC5415623, F7
Pathway figure: Schematic pathway for low-dose PTX inhibition of cell growth in colorectal carcinoma cells
